MNXR199063: reaction in the MetaNetX namespace

Reaction: 9-Hydroxy-4-methoxypsoralen (MNXM118688) = isopimpinellin (MNXM5796)
Not balanced or not checked.
Compounds:
- 9-Hydroxy-4-methoxypsoralen (MNXM118688; chebi:174187), C12H8O5, charge 0, SMILES COC1=C2C=CC(=O)OC2=C(O)C2=C1C=CO2
- isopimpinellin (MNXM5796; chebi:28853), C13H10O5, charge 0, SMILES COC1=C2C=COC2=C(OC)C2=C1C=CC(=O)O2

The same reaction in each source database:
- KEGG R12892: 8-Hydroxybergapten <=> Isopimpinellin
